sesquiterpene lactone biosynthesis (BRENDA pathway; reactions matched in BKMS-react)

1. (2E,6E)-farnesyl diphosphate = amorpha-4,11-diene + diphosphate
   enzyme: amorpha-4,11-diene synthase (EC 4.2.3.24)
   note: natural substrates
   ids: KEGG R07630; MetaCyc RXN-8046; BRENDA BR48696
2. (2E,6E)-farnesyl diphosphate = (+)-(R)-gemacrene A + diphosphate
   enzyme: germacrene-A synthase (EC 4.2.3.23); aristolochene synthase (EC 4.2.3.9)
   note: natural substrates
   ids: KEGG R07649; MetaCyc RXN-11527; SABIO-RK 15408; BRENDA BR50766,BS378383
3. (11R)-dihydroartemisinic aldehyde + NADP+ = artemisinic aldehyde + NADPH + H+
   enzyme: 2-alkenal reductase [NAD(P)+] (EC 1.3.1.74) [Homo sapiens PTGR1; Mus musculus Ptgr1; Arabidopsis thaliana AER, P2]; artemisinic aldehyde DELTA11(13)-reductase (EC 1.3.1.92)
   note: natural substrates
   ids: MetaCyc RXN-8053; BRENDA BR50092,BS404367
4. artemisinate + dioxygen + H+ = (-)-arteannuin B + H2O
   enzyme: no enzyme assigned; spontaneous reaction (EC 0.0.0.0)
   note: natural substrates
   ids: MetaCyc RXN-20257; BRENDA BR53094
5. artemisinic alcohol + O2 + [reduced NADPH-hemoprotein reductase] = artemisinic aldehyde + [oxidized NADPH-hemoprotein reductase] + 2 H2O
   enzyme: amorpha-4,11-diene 12-monooxygenase (EC 1.14.14.114)
   note: natural substrates, generic, protein
   ids: BRENDA BR50105
6. artemisinic aldehyde + O2 + [reduced NADPH-hemoprotein reductase] = artemisinate + [oxidized NADPH-hemoprotein reductase] + H2O
   enzyme: amorpha-4,11-diene 12-monooxygenase (EC 1.14.14.114)
   note: natural substrates, generic, protein
   ids: BRENDA BR50106
7. amorpha-4,11-diene + O2 + [reduced NADPH-hemoprotein reductase] = artemisinic alcohol + [oxidized NADPH-hemoprotein reductase] + H2O
   enzyme: amorpha-4,11-diene 12-monooxygenase (EC 1.14.14.114)
   note: natural substrates, generic, protein
   ids: BRENDA BR50356
8. germacra-1(10),4,11(13)-trien-12-oate + [reduced NADPH-hemoprotein reductase] + O2 = 6alpha-hydroxygermacra-1(10),4,11(13)-trien-12-oate + [oxidized NADPH-hemoprotein reductase] + H2O
   enzyme: costunolide synthase (EC 1.14.14.150)
   note: natural substrates, generic, protein
   ids: BRENDA BR52441
9. (+)-germacrene A + O2 + [reduced NADPH-hemoprotein reductase] = germacra-1(10),4,11(13)-trien-12-ol + [oxidized NADPH-hemoprotein reductase] + H2O
   enzyme: germacrene A hydroxylase (EC 1.14.14.95)
   note: natural substrates, generic, protein
   ids: BRENDA BR52444
10. germacra-1(10),4,11(13)-trien-12-ol + O2 + [reduced NADPH-hemoprotein reductase] = germacra-1(10),4,11(13)-trien-12-al + [oxidized NADPH-hemoprotein reductase] + 2 H2O
   enzyme: germacrene A hydroxylase (EC 1.14.14.95)
   note: natural substrates, generic, protein
   ids: BRENDA BR52445
11. germacra-1(10),4,11(13)-trien-12-al + O2 + [reduced NADPH-hemoprotein reductase] = germacra-1(10),4,11(13)-trien-12-oate + [oxidized NADPH-hemoprotein reductase] + H2O
   enzyme: germacrene A hydroxylase (EC 1.14.14.95)
   note: natural substrates, generic, protein
   ids: BRENDA BR52446
12. germacra-1(10),4,11(13)-trien-12-oate + [reduced NADPH-hemoprotein reductase] + O2 = 8beta-hydroxygermacra-1(10),4,11(13)-trien-12-oate + [oxidized NADPH-hemoprotein reductase] + H2O
   enzyme: germacrene A acid 8beta-hydroxylase (EC 1.14.14.168)
   note: natural substrates, generic, protein
   ids: BRENDA BR52563
13. 8beta-hydroxygermacra-1(10),4,11(13)-trien-12-oate + [reduced NADPH-hemoprotein reductase] + O2 = 6alpha,8beta-dihydroxygermacra-1(10),4,11(13)-trien-12-oate + [oxidized NADPH-hemoprotein reductase] + H2O
   enzyme: eupatolide synthase (EC 1.14.14.169)
   note: natural substrates, generic, protein
   ids: BRENDA BR52565
14. germacra-1(10),4,11(13)-trien-12-oate + [reduced NADPH-hemoprotein reductase] + O2 = 8alpha-hydroxygermacra-1(10),4,11(13)-trien-12-oate + [oxidized NADPH-hemoprotein reductase] + H2O
   enzyme: 8-epi-inunolide synthase (EC 1.14.14.170)
   note: natural substrates, generic, protein
   ids: BRENDA BR52568
15. 6alpha-hydroxygermacra-1(10),4,11(13)-trien-12-oate = (+)-costunolide + H2O
   enzyme: costunolide synthase (EC 1.14.14.150);  (EC SPONTANEOUS)
   note: natural substrates
   ids: MetaCyc RXN-15459; BRENDA BR52442
16. 6alpha,8beta-dihydroxygermacra-1(10),4,11(13)-trien-12-oate = eupatolide + H2O
   enzyme: eupatolide synthase (EC 1.14.14.169);  (EC SPONTANEOUS)
   note: natural substrates
   ids: MetaCyc RXN-20053; BRENDA BR52566
17. 8alpha-hydroxygermacra-1(10),4,11(13)-trien-12-oate = 8-epi-inunolide + H2O
   enzyme:  (EC SPONTANEOUS); 8-epi-inunolide synthase (EC 1.14.14.170)
   note: natural substrates
   ids: MetaCyc RXN-20050; BRENDA BR52569
Gene names in square brackets are Swiss-Prot proteins with that EC number.